EC 2.7.11.17: Ca2+/calmodulin-dependent protein kinase (BRENDA) (part 2 of 17)

Protein (continued):
- CAMK2B (Q13554); Homo sapiens [Rochlitz 2000, Wang 2000]
- CAMK2B (Q13554), CAMK2A (Q9UQM7); Homo sapiens [Boeckmann 2003]
- CAMK2B (Q13554), CAMK2D (Q13557); Homo sapiens [Tombes 1997]
- CAMK2B (Q13554), CAMK2G (Q13555), CAMK2D (Q13557), CAMK2A (Q9UQM7); Homo sapiens [Huynh 2011]
- camk2b.L (Q6AX64), camk2b.S (Q91549), camk2g.S (Q9DG00), camk2d (Q9DG02); Xenopus laevis [Gentzel 2015]
- CAMK2D (O77708); Oryctolagus cuniculus [Bossuyt 2008]
- Camk2d (P15791); Rattus norvegicus [Schworer 1993, Tobimatsu 1989, Grueter 2008]
- CAMK2D (Q13557); Homo sapiens [Hoch 1999, Bossuyt 2008]
- CAMK2D (Q13557) (CaMK-II subunit delta); Homo sapiens [Masaoka 2008]
- Camk2g (P11730); Rattus norvegicus [Tobimatsu 1988, Zhou 1994, Gangopadhyay 2008]
- CAMK2G (Q13555); Homo sapiens [Si 2008]
- CAMK2G (Q13555), CAMK2D (Q13557); Homo sapiens [Hoffman 2013]
- Camk2g (Q923T9); Mus musculus [Boeckmann 2003, Medvedev 2014]
- Camk2g (Q923T9) (C57/Bl mice); Mus musculus, Mus musculus C57/Bl [Ang 2007]
- Camk4 (P08414); Mus musculus [Jones 1991, Sikela 1987, Sikela 1989, Choi 2013]
- Camk4 (P08414), Smarca1 (Q6PGB8); Mus musculus [Gaines 2008]
- Camk4 (P13234); Rattus norvegicus [Means 1991, Ohmstede 1989, Ohmstede 1991, Ono 1989, Sun 1995]
- CAMK4 (Q16566); Homo sapiens [Bland 1994, Kitani 1994, Mosialos 1994, Matsumoto 2008a, Naz 2016a, Jameel 2017, Hoda 2016]
- camk4 (Q568I9); Danio rerio [Nimura 2010]
- CaMKII (Q00168); Drosophila melanogaster [Cho 1991, Griffith 1993, Ohsako 1993]
- Camkk1 (P97756); Rattus norvegicus [Tokumitsu 1995]
- CAMKK2 (Q96RR4); Homo sapiens [Kukimoto-Niino 2011, Gocher 2017]
- CASK (Q24210); Drosophila melanogaster [Dimitratos 1997, Martin 1996]
- CCAMK (Q6RET7) (cv. Jemalong A17); Medicago truncatula [Miller 2013]
- CDPK (Q9AR92); Medicago sativa [Davletova 2001]
- cmk1 (Q9P7I2); Schizosaccharomyces pombe [Wood 2002, Rasmussen 2000]
- CMK2 (P22517), CMK1 (P27466); Saccharomyces cerevisiae [Ohya 1991, Pausch 1991]
- CMK2 (Q59XV1), CMK1 (Q5ANJ0); Candida albicans, Candida albicans BWP17 [Ding 2014]
- cmkA (Q00771); Aspergillus nidulans [Kornstein 1992]
- CpkA (Q00LS5) (gene CpkA; i.e. Phaeosphaeria nodorum or Septoria nodorum, wheat phytopathogenic fungus, three enzyme encoding genes CpkA, CpkB, and CpkC); Parastagonospora nodorum [Solomon 2006]
- KMLC (Q8WSQ3); Physarum polycephalum, Physarum polycephalum Ng-1 [Nakamura 2005]
- O14408; Metarhizium anisopliae [Boeckmann 2003]
- Q07250; Malus domestica [Watillon 1993, Watillon 1995]
- Q84ZT8 (CaMK1); Nicotiana tabacum [Ma 2004]
- unc-43 (O62305); Caenorhabditis elegans [Hoffman 2011]

Reaction and mechanism:
- ATP + a [protein]-(L-serine/L-threonine) = ADP + a [protein]-(L-serine/L-threonine) phosphate (catalytic aspartate residue); Mammalia [Johnson 1996]
- ATP + a [protein]-(L-serine/L-threonine) = ADP + a [protein]-(L-serine/L-threonine) phosphate (enzyme appears to be identical with caldesmon); Gallus gallus, Bos taurus [Scott-Woo 1988]
- ATP + a [protein]-(L-serine/L-threonine) = ADP + a [protein]-(L-serine/L-threonine) phosphate (not identical but with strong binding affinity for caldesmon); Gallus gallus [Ikebe 1990]
- ATP + a [protein]-(L-serine/L-threonine) = ADP + a [protein]-(L-serine/L-threonine) phosphate (p42/p44erk mitogen-activated protein kinase appears to be the major caldesmon kinase, but a yet unidentified kinase, rather than mitogen-activated protein kinase, may be involved in regulation of the caldesmon function in vivo); Gallus gallus [Krymsky 1999]
- ATP + a [protein]-(L-serine/L-threonine) = ADP + a [protein]-(L-serine/L-threonine) phosphate (sequential reaction mechanism in which all substrates bind to enzyme before any product is released. Binding of phospholamban to the enzyme decreases the affinity of the enzyme toward ATP); Homo sapiens [Huynh 2011]
- ATP + a [protein]-(L-serine/L-threonine) = ADP + a [protein]-(L-serine/L-threonine) phosphate (the reaction is an intramolecular autophosphorylation which is site-specific: predominantly serine with some threonine and no tyrosine residues are phosphorylated); Gallus gallus, Bos taurus [Scott-Woo 1988]

Natural substrates and products:
- CASK in inhibited by the plasma membrane Ca2+ pump 4b/CI, PMCA4b, via direct interaction with the C-terminus of the Ca2+ transporter; Rattus norvegicus [Schuh 2003]
- Ca2+ signaling in T-cell activation involves transcriptional activity of MEF-2 and NFAT, which is repressed by Cabin1, activated CaMKIV can overcome the repression by Cabin1, crosstalk between Cabin1 and CaMKIV, dissociation of Cabin1 from MEF-2 by the enzyme requires calmodulin, overview; Homo sapiens [Pan 2005]
- CaM kinase II plays a role in diverse cellular processes, overview; Drosophila melanogaster [Yamauchi 2005]
- CaM kinase II plays a role in diverse cellular processes, the neuronal CaM kinase II is involved in neurotransmitter synthesis and release, modulation of ion cannel activity, cellular transport, cell morphology, regulation of cytoskeleton, and neurite extension, synaptic plasticity, learning and memory, overview, CaM kinase II is involved in memory storage, functional characterization and mechanism, overview, CaMKII is involved in Ca2+-dependent regulation of tyrosine hydroxylase and tryptophan hydroxylase in catecholamin and serotonin biosynthesis, and regulation of monoamine biosynthesis in the brain, CaMKII is involved in PSD in the postsynaptic space, functional analysis including the ion channel activity regulation, e.g. of the NMDA receptor and its NR2B subunit, the glutamate receptor, and the AMPA receptor, and postsynaptic signaling, overview; Rattus norvegicus [Yamauchi 2005]
- CaM-KI and calcium/calmodulin-dependent kinase kinase CaM-KK participate in the control of cell cycle progression in MCF-7 human breast cancer cells, CaM-KK controls the G0-G1 restriction check point; Homo sapiens [Rodriguez-Mora 2005a]
- CaM-KI plays a role in cell structure regulation during early embryonic development; Xenopus laevis [Saneyoshi 2003]
- CaM-Ks are involved in cell cycle regulation and centrosome replication, as well as in development of cancer via calmodulin activity, overview, CaM-KI is involved in CDK4/cyclin D1 activity in fibroblasts, CaM-KIV induces CREB-dependent transcription, regulation mechanism, overview, CaM-kinase signaling pathways, it plays a role in anti-apoptotic signaling, overview; Mus musculus, Homo sapiens, Rattus norvegicus [Rodriguez-Mora 2005b]
- CaMKI isozymes play distinct roles in hippocampal dendritic growth and neuronal development, overview; Mus musculus, Rattus norvegicus [Kamata 2007b]
- CaMKII Ca2+/calmodulin-dependently potentiates ATP responses by promoting trafficking of P2X3 receptors, electrical stimulation of dorsal root ganglion neurons or the sciatic nerve enhances the CaMKII-dependent receptor expression in membranes, overview; Rattus norvegicus [Xu 2004]
- CaMKII binds directly to a site in the C-terminal domain of CaV2.1 channels, autophosphorylation of CaMKII stimulates binding to this site. Autophosphorylated CaMKII can bind to the CaV2.1 channel and synapsin-1 simultaneously. Binding of CaV2.1 to CaMKII induces Ca2+-independent kinase activity, which mediates both autophosphorylation and phosphorylation of synapsin-1 at Ser603. Binding of autophosphorylated CaMKII to GST-tagged CaV2.1(18481964) is substantially greater than binding of nonactivated CaMKII. CaM is not required for CaMKII binding to Ca2+channels. Binding of autophosphorylated CaMKII persists after Ca2+/CaM dissociation; Homo sapiens [Magupalli 2013]
- CaMKII is a critical Ca2+ signaling transducer, CaMKII isozyme have special roles in regulating cardiac function determined by their subcellular localization, nuclear CaMKIIdeltaB plays a key role in hypertrophic gene expression, cytosolic CaMKIIdeltaC can affect excitation-contraction-coupling through phosphorylation of Ca2+-regulatory proteins and may introduce signals leading to apoptosis, CaMKII is involved in cardiac hypertrophy and heart failure, signaling pathways, overview, CaMK is involved in regulation of various transcription factors and other DNA-binding proteins, overview; Mus musculus, Rattus norvegicus, Sus scrofa, Oryctolagus cuniculus [Zhang 2004]
- CaMKII is a critical Ca2+ signaling transducer, CaMKII isozyme have special roles in regulating cardiac function determined by their subcellular localization, nuclear CaMKIIdeltaB plays a key role in hypertrophic gene expression, cytosolic CaMKIIdeltaC can affect excitation-contraction-coupling through phosphorylation of Ca2+-regulatory proteins and may introduce signals leading to apoptosis, CaMKII is involved in cardiac hypertrophy, CaMKIIdeltaB expression is increased in heart failure, about 2fold in failing cardiomyopathy, signaling pathways, overview, CaMK is involved in regulation of various transcription factors and other DNA-binding proteins, overview; Homo sapiens [Zhang 2004]
- CaMKII is a major component of the postsynaptic density of excitatory synapses, and plays a key role in the regulation of synaptic function in the mammalian brain, the unique molecular architecture of the postsynaptic density results in highly selective substrate discrimination by CaMKII, overview; Homo sapiens [Tsui 2006]
- CaMKII is critical in regulating myocyte function with regard to excitation-contraction-relaxation cycles and excitation-transcription coupling; Mus musculus [Li 2006]
- CaMKII is crucial for cellular and behavioral plasticity, autophosphorylation renders the enzyme independent on Ca2+ and calmodulin, which allows it to act as a molecular memory switch, CaMKII is required for memory formation of the brain in specific neurons, Ca2+-independent CaMKII mutant T287D in the adult Drosophila melanogaster CNS enhances plasticity and the training of pheromonal cues, mechanism, overview; Drosophila melanogaster [Mehren 2004]
- CaMKII is involved in calcium signaling, synaptic plasticity, learning, and memory, CaMKII activity and expression are altered in the hippocampus of Pb2+-exposed rats, reaction velocity is reduced by 41% and substrate affinity is increased by 22%, the rats exhibit deficits in hippocampal log-term potentiation and spatial learning; Rattus norvegicus [Toscano 2005]
- CaMKII is involved in phorbol ester/ionomycin-induced NFkappaB activation, overview; Rattus norvegicus [Ishiguro 2007]
- CaMKII is required for gene transcription induced in the hippocampus by contextual fear conditioning, alphaCaMKII autophosphorylation is required for memory consolidation-specific transcription and formation of long term potentiation and memory, molecular mechanism, overview; Mus musculus [von Hertzen 2005]
- CaMKII is reversibly, Ca2+/calmodulin-independently autophosphorylated at Thr286alpha and Thr287beta with inhibitory effect, inactivated and made sedimentable by acute neuronal excitation in rats in vivo, regulation, overview; Rattus norvegicus [Yamagata 2004]
- CaMKII isozymes have distinct cellular localizations and function, overview, release of acetylcholine from dual transmitting sympathetic neurons requires activation of both the p75 receptor and activated CaMKII, model for neurotrophin-dependent modulation of cholinergic transmission, neurotrophins can influence CaMKII signaling by regulating the production of CaMKII protein and/or by changing the level of CaMKII activation, overview; Mus musculus, Rattus norvegicus [Slonimsky 2006]
- CaMKII kinase modulates PC12 cell neuronal differentiation; Rattus norvegicus [Calderilla-Barbosa 2006]
- CaMKII regulates P/Q-type Ca2+ current in neurons; Homo sapiens [Jiang 2008]
- CaMKII signaling, overview, CaMKII is essential in the increasing of Ca2+ transient amplitude and production of mechanical contractile recovery from acidosis, two mechanisms, overview; Rattus norvegicus [Mattiazzi 2007]
- CaMKII substrates CARMA1 and Bcl10 functionally interact and control NF-kappaB signaling downstream of the T-cell receptor; Homo sapiens [Ishiguro 2006]
- CaMKIV regulation, overview, CaMKIV functions as a potent stimulator of Ca2+-dependent gene expression; Mus musculus [Anderson 2004]
- CaMKIgamma is involved in Ca2+ signal transduction in the cytoplasmic compartment of certain neuronal populations; Rattus norvegicus [Nishimura 2003]
- CpkA and CpkC are involved in pathogenicity while CpkB is redundant, CpkA is required for pycnidium development; Parastagonospora nodorum [Solomon 2006]
- N-methyl-D-aspartate-induced neurotoxicity in the rat retina leads to increased levels of phopshorylated CaMKII and susequently of phosphorylated CREB, overview; Rattus norvegicus [Takeda 2007]
- Thr286-autophosphorylated CaMKII is associated with CaMKII-binding proteins densin-180, the N-methyl-D-aspartate receptor NR2B subunit, and alpha-actinin-2 in postsynaptic density-enriched rat brain fractions, the proteins influence each other in binding to CaMKII, interaction of binding proteins with CaMKII splicing variants, overview; Mus musculus, Rattus norvegicus, Sus scrofa, Xenopus laevis [Robison 2005]
- autophosphorylation is not dependent on calmodulin and Ca2+; Rattus norvegicus [Houston 2008]
- calmodulin-dependent kinase kinase/calmodulin kinase I activity, not CaMKIV or CaMKII, gates extracellular-signal-regulated kinase-dependent long-term potentiation required for learning and memory, Ras-GRF1 and ERK are also involved, NMDA-dependent activation of ERK, CaMKK pathway regulation, overview; Mus musculus, Rattus norvegicus [Schmitt 2005]
- calmodulin/CaMKII and ANG II regulate surface expression, recycling, and functional activity of ion channel NBCe1 via separate mechanisms, CaMKII activates NBCe1 expression, overview; Xenopus laevis [Perry 2007]
- components of the Ca2+/calmodulin-dependent protein kinase cascade, overview; Homo sapiens [Ishikawa 2003]
- generation of Ca2+-independent activity after Thr286 autophosphorylation is a vital step in regulating synaptic plasticity and learning and memory. The autonomy is substrate-dependent, and low autonomy (15-25%) is the general default; Mus musculus [Coultrap 2010]
- glutamate receptor stimulation induces Ca2+-dependent CaMKII translocation to synaptic and nonsynaptic sites; Rattus norvegicus [Hudmon 2005]
- in terms of substrate specificity, the consensus sequences for phosphorylation by CaMKI, CaMKII, and CaMKIV are quite similar, and hence these kinases sometimes phosphorylate the same substrates, for example cAMP-response element-binding protein. Expression of Camk2g and Camk2d, but not Camk1 or Camk4, in Camk2g-/- eggs leads to degradation of exogenously expressed EMI2; Mus musculus [Medvedev 2014]
- involved in neuroplasticity. Mutant caki flies show reduced walking speed in 'Buridan's paradigm'; Drosophila melanogaster [Martin 1996]
- isozyme CaMKIIdelta regulates cell proliferation of vascular smooth muscle cells, overview; Rattus norvegicus [House 2007]

References:
[Boeckmann 2003] Boeckmann, B.; Bairoch, A.; Apweiler, R.; Blatter, M.C.; Estreicher, A.; Gasteiger, E.; Martin M.J.; Michoud, K.; O'Donovan, C.; Phan, I.; Pilbout, S.; Schneider, M. The SWISS-PROT protein knowledgebase and its supplement TrEMBL (2003), Nucleic Acids Res., 31, 365-370.
[Johnson 1996] Johnson, L.N.; Noble, M.E.M.; Owen, D.J. Active and inactive protein kinases: structural basis for regulation (1996), Cell, 85, 149-158.
[Tokumitsu 1995] Tokumitsu, H.; Enslen, H.; Soderling, T.R. Characterization of a Ca2+/calmodulin-dependent protein kinase cascade. Molecular cloning and expression of calcium/calmodulin-dependent protein kinase kinase (1995), J. Biol. Chem., 270, 19320-19324.
[Wood 2002] Wood, V.; Gwilliam, R.; Rajandream, M.A.; Lyne, M.; Lyne, R.; et al. The genome sequence of Schizosaccharomyces pombe (2002), Nature, 415, 871-880.
[Jones 1991] Jones, D.A.; Glod, J.; Wilson-Shaw, D.; Hahn, W.E.; Sikela, J.M. cDNA sequence and differential expression of the mouse Ca2+/calmodulin-dependent protein kinase IV gene (1991), FEBS Lett., 289, 105-109.
[Sikela 1987] Sikela, J.M.; Hahn, W.E. Screening an expression library with a ligand probe: isolation and sequence of a cDNA corresponding to a brain calmodulin-binding protein (1987), Proc. Natl. Acad. Sci. USA, 84, 3038-3042.
[Sikela 1989] Sikela, J.M.; Law, M.L.; Kao, F.T.; Hartz, J.A.; Wei, Q.; Hahn, W.E. Chromosomal localization of the human gene for brain Ca2+/calmodulin-dependent protein kinase type IV (1989), Genomics, 4, 21-27.
[Tobimatsu 1988] Tobimatsu, T.; Kameshita, I.; Fujisawa, H. Molecular cloning of the cDNA encoding the third polypeptide (gamma) of brain calmodulin-dependent protein kinase II (1988), J. Biol. Chem., 263, 16082-16086.
[Zhou 1994] Zhou, Z.L.; Ikebe, M. New isoforms of Ca2+/calmodulin-dependent protein kinase II in smooth muscle (1994), Biochem. J., 299, 489-495.
[Means 1991] Means, A.R.; Cruzalegui, F.; LeMagueresse, B.; Needleman, D.S.; Slaughter, G.R.; Ono, T. A novel Ca2+/calmodulin-dependent protein kinase and a male germ cell-specific calmodulin-binding protein are derived from the same gene (1991), Mol. Cell. Biol., 11, 3960-3971.
[Ohmstede 1989] Ohmstede, C.A.; Jensen, K.F.; Sahyoun, N.E. Ca2+/calmodulin-dependent protein kinase enriched in cerebellar granule cells. Identification of a novel neuronal calmodulin-dependent protein kinase (1989), J. Biol. Chem., 264, 5866-5875.
[Ohmstede 1991] Ohmstede, C.A.; Bland, M.M.; Merrill, B.M.; Sahyoun, N. Relationship of genes encoding Ca2+/calmodulin-dependent protein kinase Gr and calspermin: a gene within a gene (1991), Proc. Natl. Acad. Sci. USA, 88, 5784-5788.
[Ono 1989] Ono, T.; Slaughter, G.R.; Cook, R.G.; Means, A.R. Molecular cloning sequence and distribution of rat calspermin, a high affinity calmodulin-binding protein (1989), J. Biol. Chem., 264, 2081-2087.
[Sun 1995] Sun, Z.; Means, R.L.; LeMagueresse, B.; Means, A.R. Organization and analysis of the complete rat calmodulin-dependent protein kinase IV gene (1995), J. Biol. Chem., 270, 29507-29514.
[Schworer 1993] Schworer, C.M.; Rothblum, L.I.; Thekkumkara, T.J.; Singer, H.A. Identification of novel isoforms of the delta subunit of Ca2+/calmodulin-dependent protein kinase II. Differential expression in rat brain and aorta (1993), J. Biol. Chem., 268, 14443-14449.
[Tobimatsu 1989] Tobimatsu, T.; Fujisawa, H. Tissue-specific expression of four types of rat calmodulin-dependent protein kinase II mRNAs (1989), J. Biol. Chem., 264, 17907-17912.
[Ohya 1991] Ohya, Y.; Kawasaki, H.; Suzuki, K.; Londesborough, J.; Anraku, Y. Two yeast genes encoding calmodulin-dependent protein kinases. Isolation, sequencing and bacterial expressions of CMK1 and CMK2 (1991), J. Biol. Chem., 266, 12784-12794.
[Pausch 1991] Pausch, M.H.; Kaim, D.; Kunisawa, R.; Admon, A.; Thorner, J. Multiple Ca2+/calmodulin-dependent protein kinase genes in a unicellular eukaryote (1991), EMBO J., 10, 1511-1522.
[Cho 1991] Cho, K.O.; Wall, J.B.; Pugh, P.C.; Ito, M.; Mueller, S.A.; Kennedy, M.B. The alpha subunit of type II Ca2+/calmodulin-dependent protein kinase is highly conserved in Drosophila (1991), Neuron, 7, 439-450.
[Griffith 1993] Griffith, L.C.; Greenspan, R.J. The diversity of calcium/calmodulin-dependent protein kinase II isoforms in Drosophila is generated by alternative splicing of a single gene (1993), J. Neurochem., 61, 1534-1537.
[Ohsako 1993] Ohsako, S.; Nishida, Y.; Ryo, H.; Yamauchi, T. Molecular characterization and expression of the Drosophila Ca2+/calmodulin-dependent protein kinase II gene. Identification of four forms of the enzyme generated from a single gene by alternative splicing (1993), J. Biol. Chem., 268, 2052-2062.
[Kornstein 1992] Kornstein, L.B.; Gaiso, M.L.; Hammell, R.L.; Bartelt, D.C. Cloning and sequence determination of a cDNA encoding Aspergillus nidulans calmodulin-dependent multifunctional protein kinase (1992), Gene, 113, 75-82.
[Watillon 1993] Watillon, B.; Kettmann, R.; Boxus, P.; Burny, A. A calcium/calmodulin-binding serine/threonine protein kinase homologous to the mammalian type II calcium/calmodulin-dependent protein kinase is expressed in plant cells (1993), Plant Physiol., 101, 1381-1384.
[Watillon 1995] Watillon, B.; Kettmann, R.; Boxus, P.; Burny, A. Structure of a calmodulin-binding protein kinase gene from apple (1995), Plant Physiol., 108, 847-848.
[Rochlitz 2000] Rochlitz, H.; Voigt, A.; Lankat-Buttgereit, B.; Goke, B.; Heimberg, H.; Nauck, M.A.; Schiemann, U.; Schatz, H.; Pfeiffer, A.F. Cloning and quantitative determination of the human Ca2+/calmodulin-dependent protein kinase II (CaMK II) isoforms in human beta cells (2000), Diabetologia, 43, 465-473.
[Tombes 1997] Tombes, R.M.; Krystal, G.W. Identification of novel human tumor cell-specific CaMK-II variants (1997), Biochim. Biophys. Acta, 1355, 281-292.
[Wang 2000] Wang, P.; Wu, Y.L.; Zhou, T.H.; Sun, Y.; Pei, G. Identification of alternative splicing variants of the beta subunit of human Ca(2+)/calmodulin-dependent protein kinase II with different activities (2000), FEBS Lett., 475, 107-110.
[Hoch 1999] Hoch, B.; Meyer, R.; Hetzer, R.; Krause, E.G.; Karczewski, P. Identification and expression of delta-isoforms of the multifunctional Ca2+/calmodulin-dependent protein kinase in failing and nonfailing human myocardium (1999), Circ. Res., 84, 713-721.
[Bland 1994] Bland, M.M.; Monroe, R.S.; Ohmstede, C.A. The cDNA sequence and characterization of the Ca2+/calmodulin-dependent protein kinase-Gr from human brain and thymus (1994), Gene, 142, 191-197.
[Kitani 1994] Kitani, T.; Okuno, S.; Fujisawa, H. cDNA cloning and expression of human calmodulin-dependent protein kinase IV (1994), J. Biochem., 115, 637-640.
[Mosialos 1994] Mosialos, G.; Hanissian, S.H.; Jawahar, S.; Vara, L.; Kieff, E.; Chatila, T.A. A Ca2+/calmodulin-dependent protein kinase, CaM kinase-Gr, expressed after transformation of primary human B lymphocytes by Epstein-Barr virus (EBV) is induced by the EBV oncogene LMP1 (1994), J. Virol., 68, 1697-1705.
[Dimitratos 1997] Dimitratos, S.D.; Woods, D.F.; Bryant, P.J. Camguk, Lin-2, and CASK: novel membrane-associated guanylate kinase homologs that also contain CaM kinase domains (1997), Mech. Dev., 63, 127-130.
[Martin 1996] Martin, J.R.; Ollo, R. A new Drosophila Ca2+/calmodulin-dependent protein kinase (Caki) is localized in the central nervous system and implicated in walking speed (1996), EMBO J., 15, 1865-1876.
[Davletova 2001] Davletova, S.; Meszaros, T.; Miskolczi, P.; Oberschall, A.; Torok, K.; Magyar, Z.; Dudits, D.; Deak, M. Auxin and heat shock activation of a novel member of the calmodulin like domain protein kinase gene family in cultured alfalfa cells (2001), J. Exp. Bot., 52, 215-221.
[Rasmussen 2000] Rasmussen, C.D. Cloning of a calmodulin kinase I homologue from Schizosaccharomyces pombe (2000), J. Biol. Chem., 275, 685-690.
[Scott-Woo 1988] Scott-Woo, G.C.; Walsh, M.P. Autophosphorylation of smooth-muscle caldesmon (1988), Biochem. J., 252, 463-472.
[Ikebe 1990] Ikebe, M.; Reardon, S.; Scott-Woo, G.C.; Zhou, Z.; Koda, Y. Purification and characterization of calmodulin-dependent multifunctional protein kinase from smooth muscle: isolation of caldesmon kinase (1990), Biochemistry, 29, 11242-11248.
[Krymsky 1999] Krymsky, M.A.; Chibalina, M.V.; Shirinsky, V.P.; Marston, S.B.; Vorotnikov, A.V. Evidence against the regulation of caldesmon inhibitory activity by p42/p44erk mitogen-activated protein kinase in vitro and demonstration of another caldesmon kinase in intact gizzard smooth muscle (1999), FEBS Lett., 452, 254-258.
[Nakamura 2005] Nakamura, A.; Hanyuda, Y.; Okagaki, T.; Takagi, T.; Kohama, K. A calmodulin-dependent protein kinase from lower eukaryote Physarum polycephalum (2005), Biochem. Biophys. Res. Commun., 328, 838-844.
[Yamauchi 2005] Yamauchi, T. Neuronal Ca2+/calmodulin-dependent protein kinase II - discovery, progress in a quarter of a century, and perspective: implication for learning and memory (2005), Biol. Pharm. Bull., 28, 1342-1354.
[Toscano 2005] Toscano, C.D.; O'Callaghan, J.P.; Guilarte, T.R. Calcium/calmodulin-dependent protein kinase II activity and expression are altered in the hippocampus of Pb2+-exposed rats (2005), Brain Res., 1044, 51-58.
[Rodriguez-Mora 2005a] Rodriguez-Mora, O.G.; LaHair, M.M.; McCubrey, J.A.; Franklin, R.A. Calcium/calmodulin-dependent kinase I and calcium/calmodulin-dependent kinase kinase participate in the control of cell cycle progression in MCF-7 human breast cancer cells (2005), Cancer Res., 65, 5408-5416.
[Zhang 2004] Zhang, T.; Brown, J.H. Role of Ca2+/calmodulin-dependent protein kinase II in cardiac hypertrophy and heart failure (2004), Cardiovasc. Res., 63, 476-486.
[Saneyoshi 2003] Saneyoshi, T.; Kume, S.; Mikoshiba, K. Calcium/calmodulin-dependent protein kinase I in Xenopus laevis (2003), Comp. Biochem. Physiol. B, 134B, 499-507.
[Pan 2005] Pan, F.; Means, A.R.; Liu, J.O. Calmodulin-dependent protein kinase IV regulates nuclear export of Cabin1 during T-cell activation (2005), EMBO J., 24, 2104-2113.
[Rodriguez-Mora 2005b] Rodriguez-Mora, O.; LaHair, M.M.; Howe, C.J.; McCubrey, J.A.; Franklin, R.A. Calcium/calmodulin-dependent protein kinases as potential targets in cancer therapy (2005), Expert Opin. Ther. Targets, 9, 791-808.
[Ishikawa 2003] Ishikawa, Y.; Tokumitsu, H.; Inuzuka, H.; Murata-Hori, M.; Hosoya, H.; Kobayashi, R. Identification and characterization of novel components of a Ca2+/calmodulin-dependent protein kinase cascade in HeLa cells (2003), FEBS Lett., 550, 57-63.
[Schuh 2003] Schuh, K.; Uldrijan, S.; Gambaryan, S.; Roethlein, N.; Neyses, L. Interaction of the plasma membrane Ca2+ pump 4b/CI with the Ca2+/calmodulin-dependent membrane-associated kinase CASK (2003), J. Biol. Chem., 278, 9778-9783.
[Anderson 2004] Anderson, K.A.; Noeldner, P.K.; Reece, K.; Wadzinski, B.E.; Means, A.R. Regulation and function of the calcium/calmodulin-dependent protein kinase IV/protein serine/threonine phosphatase 2A signaling complex (2004), J. Biol. Chem., 279, 31708-31716.
[Robison 2005] Robison, A.J.; Bass, M.A.; Jiao, Y.; MacMillan, L.B.; Carmody, L.C.; Bartlett, R.K.; Colbran, R.J. Multivalent interactions of calcium/calmodulin-dependent protein kinase II with the postsynaptic density proteins NR2B, densin-180, and alpha-actinin-2 (2005), J. Biol. Chem., 280, 35329-35336.
[Nishimura 2003] Nishimura, H.; Sakagami, H.; Uezu, A.; Fukunaga, K.; Watanabe, M.; Kondo, H. Cloning, characterization and expression of two alternatively splicing isoforms of Ca2+/calmodulin-dependent protein kinase Ig in the rat brain (2003), J. Neurochem., 85, 1216-1227.
[Yamagata 2004] Yamagata, Y.; Obata, K. Ca2+/calmodulin-dependent protein kinase II is reversibly autophosphorylated, inactivated and made sedimentable by acute neuronal excitation in rats in vivo (2004), J. Neurochem., 91, 745-754.
[Mehren 2004] Mehren, J.E.; Griffith, L.C. Calcium-independent calcium/calmodulin-dependent protein kinase II in the adult Drosophila CNS enhances the training of pheromonal cues (2004), J. Neurosci., 24, 10584-10593.
[Schmitt 2005] Schmitt, J.M.; Guire, E.S.; Saneyoshi, T.; Soderling, T.R. Calmodulin-dependent kinase kinase/calmodulin kinase I activity gates extracellular-regulated kinase-dependent long-term potentiation (2005), J. Neurosci., 25, 1281-1290.
[Hudmon 2005] Hudmon, A.; Lebel, E.; Roy, H.; Sik, A.; Schulman, H.; Waxham, M.N.; De Koninck, P. A mechanism for Ca2+/calmodulin-dependent protein kinase II clustering at synaptic and nonsynaptic sites based on self-association (2005), J. Neurosci., 25, 6971-6983.
[von Hertzen 2005] von Hertzen, L.S.; Giese, K.P. alpha-Isoform of Ca2+/calmodulin-dependent kinase II autophosphorylation is required for memory consolidation-specific transcription (2005), NeuroReport, 16, 1411-1414.
[Ma 2004] Ma, L.; Liang, S.; Jones, R.L.; Lu, Y.T. Characterization of a novel calcium/calmodulin-dependent protein kinase from tobacco (2004), Plant Physiol., 135, 1280-1293.
[Xu 2004] Xu, G.Y.; Huang, L.Y. Ca2+/calmodulin-dependent protein kinase II potentiates ATP responses by promoting trafficking of P2X receptors (2004), Proc. Natl. Acad. Sci. USA, 101, 11868-11873.
[House 2007] House, S.J.; Ginnan, R.G.; Armstrong, S.E.; Singer, H.A. Calcium/calmodulin-dependent protein kinase II-delta isoform regulation of vascular smooth muscle cell proliferation (2007), Am. J. Physiol. Cell Physiol., 292, C2276-C2287.
[Perry 2007] Perry, C.; Le, H.; Grichtchenko, I.I. ANG II and calmodulin/CaMKII regulate surface expression and functional activity of NBCe1 via separate means (2007), Am. J. Physiol. Renal Physiol., 293, F68-F77.
[Li 2006] Li, B.; Dedman, J.R.; Kaetzel, M.A. Nuclear Ca2+/calmodulin-dependent protein kinase II in the murine heart (2006), Biochim. Biophys. Acta, 1763, 1275-1281.
[Takeda 2007] Takeda, H.; Kitaoka, Y.; Hayashi, Y.; Kumai, T.; Munemasa, Y.; Fujino, H.; Kobayashi, S.; Ueno, S. Calcium/calmodulin-dependent protein kinase II regulates the phosphorylation of CREB in NMDA-induced retinal neurotoxicity (2007), Brain Res., 1184, 306-3015.
[Mattiazzi 2007] Mattiazzi, A.; Vittone, L.; Mundina-Weilenmann, C. Ca2+/calmodulin-dependent protein kinase: a key component in the contractile recovery from acidosis (2007), Cardiovasc. Res., 73, 648-656.
[Tsui 2006] Tsui, J.; Malenka, R.C. Substrate localization creates specificity in calcium/calmodulin-dependent protein kinase II signaling at synapses (2006), J. Biol. Chem., 281, 13794-13804.
[Ang 2007] Ang, E.S.; Zhang, P.; Steer, J.H.; Tan, J.W.; Yip, K.; Zheng, M.H.; Joyce, D.A.; Xu, J. Calcium/calmodulin-dependent kinase activity is required for efficient induction of osteoclast differentiation and bone resorption by receptor activator of nuclear factor kappa B ligand (RANKL) (2007), J. Cell. Physiol., 212, 787-795.
[Calderilla-Barbosa 2006] Calderilla-Barbosa, L.; Ortega, A.; Cisneros, B. Phosphorylation of dystrophin Dp71d by Ca2+/calmodulin-dependent protein kinase II modulates the Dp71d nuclear localization in PC12 cells (2006), J. Neurochem., 98, 713-722.
[Ishiguro 2006] Ishiguro, K.; Green, T.; Rapley, J.; Wachtel, H.; Giallourakis, C.; Landry, A.; Cao, Z.; Lu, N.; Takafumi, A.; Goto, H.; Daly, M.J.; Xavier, R.J. Ca2+/calmodulin-dependent protein kinase II is a modulator of CARMA1-mediated NF-kappaB activation (2006), Mol. Cell. Biol., 26, 5497-5508.
[Ishiguro 2007] Ishiguro, K.; Ando, T.; Goto, H.; Xavier, R. Bcl10 is phosphorylated on Ser138 by Ca2+/calmodulin-dependent protein kinase II (2007), Mol. Immunol., 44, 2095-2100.
[Solomon 2006] Solomon, P.S.; Rybak, K.; Trengove, R.D.; Oliver, R.P. Investigating the role of calcium/calmodulin-dependent protein kinases in Stagonospora nodorum (2006), Mol. Microbiol., 62, 367-381.
[Kamata 2007b] Kamata, A.; Sakagami, H.; Tokumitsu, H.; Owada, Y.; Fukunaga, K.; Kondo, H. Spatiotemporal expression of four isoforms of Ca2+/calmodulin-dependent protein kinase I in brain and its possible roles in hippocampal dendritic growth (2007), Neurosci. Res., 57, 86-97.
[Slonimsky 2006] Slonimsky, J.D.; Mattaliano, M.D.; Moon, J.I.; Griffith, L.C.; Birren, S.J. Role for calcium/calmodulin-dependent protein kinase II in the p75-mediated regulation of sympathetic cholinergic transmission (2006), Proc. Natl. Acad. Sci. USA, 103, 2915-2919.
[Gangopadhyay 2008] Gangopadhyay, S.S.; Gallant, C.; Sundberg, E.J.; Lane, W.S.; Morgan, K.G. Regulation of Ca2+/calmodulin kinase II by a small C-terminal domain phosphatase (2008), Biochem. J., 412, 507-516.
[Grueter 2008] Grueter, C.E.; Abiria, S.A.; Wu, Y.; Anderson, M.E.; Colbran, R.J. Differential regulated interactions of calcium/calmodulin-dependent protein kinase II with isoforms of voltage-gated calcium channel beta subunits (2008), Biochemistry, 47, 1760-1767.
[Si 2008] Si, J.; Collins, S.J. Activated Ca2+/calmodulin-dependent protein kinase IIgamma is a critical regulator of myeloid leukemia cell proliferation (2008), Cancer Res., 68, 3733-3742.
[Bossuyt 2008] Bossuyt, J.; Helmstadter, K.; Wu, X.; Clements-Jewery, H.; Haworth, R.S.; Avkiran, M.; Martin, J.L.; Pogwizd, S.M.; Bers, D.M. Ca2+/calmodulin-dependent protein kinase IIdelta and protein kinase D overexpression reinforce the histone deacetylase 5 redistribution in heart failure (2008), Circ. Res., 102, 695-702.
[Matsumoto 2008a] Matsumoto, K.; Murao, K.; Imachi, H.; Nishiuchi, T.; Cao, W.; Yu, X.; Li, J.; Ahmed, R.A.; Iwama, H.; Kobayashi, R.; Tokumitsu, H.; Ishida, T. The role of calcium/calmodulin-dependent protein kinase cascade on MIP-1alpha gene expression of ATL cells (2008), Exp. Hematol., 36, 390-400.
[Gaines 2008] Gaines, P.; Lamoureux, J.; Marisetty, A.; Chi, J.; Berliner, N. A cascade of Ca(2+)/calmodulin-dependent protein kinases regulates the differentiation and functional activation of murine neutrophils (2008), Exp. Hematol., 36, 832-844.
[Masaoka 2008] Masaoka, T.; Nishi, M.; Ryo, A.; Endo, Y.; Sawasaki, T. The wheat germ cell-free based screening of protein substrates of calcium/calmodulin-dependent protein kinase II delta (2008), FEBS Lett., 582, 1795-1801.
[Houston 2008] Houston, C.M.; Hosie, A.M.; Smart, T.G. Distinct regulation of beta2 and beta3 subunit-containing cerebellar synaptic GABAA receptors by calcium/calmodulin-dependent protein kinase II (2008), J. Neurosci., 28, 7574-7584.
[Jiang 2008] Jiang, X.; Lautermilch, N.J.; Watari, H.; Westenbroek, R.E.; Scheuer, T.; Catterall, W.A. Modulation of CaV2.1 channels by Ca2+/calmodulin-dependent protein kinase II bound to the C-terminal domain (2008), Proc. Natl. Acad. Sci. USA, 105, 341-346.
[Huynh 2011] Huynh, Q.K.; Pagratis, N. Kinetic mechanisms of Ca++/calmodulin dependent protein kinases (2011), Arch. Biochem. Biophys., 506, 130-136.
[Hoffman 2013] Hoffman, L.; Farley, M.M.; Waxham, M.N. Calcium-calmodulin-dependent protein kinase II isoforms differentially impact the dynamics and structure of the actin cytoskeleton (2013), Biochemistry, 52, 1198-1207.
[Choi 2013] Choi, Y.H.; Ann, E.J.; Yoon, J.H.; Mo, J.S.; Kim, M.Y.; Park, H.S. Calcium/calmodulin-dependent protein kinase IV (CaMKIV) enhances osteoclast differentiation via the up-regulation of Notch1 protein stability (2013), Biochim. Biophys. Acta, 1833, 69-79.
[Hoffman 2011] Hoffman, L.; Stein, R.A.; Colbran, R.J.; Mchaourab, H.S. Conformational changes underlying calcium/calmodulin-dependent protein kinase II activation (2011), EMBO J., 30, 1251-1262.
[Nimura 2010] Nimura, T.; Sugiyama, Y.; Sueyoshi, N.; Shigeri, Y.; Ishida, A.; Kameshita, I. A minimum size homologue of Ca2+/calmodulin-dependent protein kinase IV naturally occurring in zebrafish (2010), J. Biochem., 147, 857-865.
[Coultrap 2010] Coultrap, S.J.; Buard, I.; Kulbe, J.R.; DellAcqua, M.L.; Bayer, K.U. CaMKII autonomy is substrate-dependent and further stimulated by Ca2+/calmodulin (2010), J. Biol. Chem., 285, 17930-17937.
[Kukimoto-Niino 2011] Kukimoto-Niino, M.; Yoshikawa, S.; Takagi, T.; Ohsawa, N.; Tomabechi, Y.; Terada, T.; Shirouzu, M.; Suzuki, A.; Lee, S.; Yamauchi, T.; Okada-Iwabu, M.; Iwabu, M.; Kadowaki, T.; Minokoshi, Y.; Yokoyama, S. Crystal structure of the Ca2+/calmodulin-dependent protein kinase kinase in complex with the inhibitor STO-609 (2011), J. Biol. Chem., 286, 22570-22579.
[Ding 2014] Ding, X.; Yu, Q.; Zhang, B.; Xu, N.; Jia, C.; Dong, Y.; Chen, Y.; Xing, L.; Li, M. The type II Ca2+/calmodulin-dependent protein kinases are involved in the regulation of cell wall integrity and oxidative stress response in Candida albicans (2014), Biochem. Biophys. Res. Commun., 446, 1073-1078.
[Naz 2016a] Naz, H.; Shahbaaz, M.; Bisetty, K.; Islam, A.; Ahmad, F.; Hassan, M.I. Effect of pH on the structure, function, and stability of human calcium/calmodulin-dependent protein kinase IV: combined spectroscopic and MD simulation studies (2016), Biochem. Cell Biol., 94, 221-228.
[Medvedev 2014] Medvedev, S.; Stein, P.; Schultz, R.M. Specificity of calcium/calmodulin-dependent protein kinases in mouse egg activation (2014), Cell Cycle, 13, 1482-1488.
[Magupalli 2013] Magupalli, V.; Mochida, S.; Yan, J.; Jiang, X.; Westenbroek, R.; Nairn, A.; Scheuer, T.; Catterall, W. Ca2+-independent activation of Ca2+/Calmodulin-dependent protein kinase II bound to the C-terminal domain of CaV2.1 calcium channels (2013), J. Biol. Chem., 288, 4637-4648.
[Gentzel 2015] Gentzel, M.; Schille, C.; Rauschenberger, V.; Schambony, A. Distinct functionality of dishevelled isoforms on Ca2+/calmodulin-dependent protein kinase 2 (CamKII) in Xenopus gastrulation (2015), Mol. Biol. Cell, 26, 966-977.
[Miller 2013] Miller, J.B.; Pratap, A.; Miyahara, A.; Zhou, L.; Bornemann, S.; Morris, R.J.; Oldroyd, G.E. Calcium/calmodulin-dependent protein kinase is negatively and positively regulated by calcium, providing a mechanism for decoding calcium responses during symbiosis signaling (2013), Plant Cell, 25, 5053-5066.
[Jameel 2017] Jameel, E.; Naz, H.; Khan, P.; Tarique, M.; Kumar, J.; Mumtazuddin, S.; Ahamad, S.; Islam, A.; Ahmad, F.; Hoda, N.; Hassan, M. Design, synthesis, and biological evaluation of pyrimidine derivatives as potential inhibitors of human calcium/calmodulin-dependent protein kinase IV (2017), Chem. Biol. Drug Des., 89, 741-754 .
[Gocher 2017] Gocher, A.; Azabdaftari, G.; Euscher, L.; Dai, S.; Karacosta, L.; Franke, T.; Edelman, A. Akt activation by Ca2+/calmodulin-dependent protein kinase kinase 2 (CaMKK2) in ovarian cancer cells (2017), J. Biol. Chem., 292, 14188-14204 .
[Hoda 2016] Hoda, N.; Naz, H.; Jameel, E.; Shandilya, A.; Dey, S.; Hassan, M.; Ahmad, F.; Jayaram, B. Curcumin specifically binds to the human calcium-calmodulin-dependent protein kinase IV Fluorescence and molecular dynamics simulation studies (2016), J. Biomol. Struct. Dyn., 34, 572-584 .